Metanephrine
Homo sapiens, Comparative Toxicogenomics Database, MeSH D008676

Interactions in context:
- CAT protein results in increased abundance of Metanephrine (PMID 22569243)
- COMT protein results in increased chemical synthesis of Metanephrine (PMID 22569243)
- MAOA protein affects the abundance of Metanephrine (PMID 22569243)
